# tetratricopeptide repeat protein 17
KEGG ortholog K24931
Symbol: TTC17

## Functional classification
- KEGG Orthology (KO) > Brite Hierarchies > Protein families: signaling and cellular processes > Cilium and associated proteins
- Cilium and associated proteins > Other cilia and associated proteins > Other cilium assembly proteins

## Genes in model organisms
- Homo sapiens (human): TTC17
- Mus musculus (house mouse): Ttc17
- Drosophila melanogaster (fruit fly): CG11436
- Caenorhabditis elegans (nematode): ttc-17
- Rattus norvegicus (rat): Ttc17
- Danio rerio (zebrafish): ttc17

## References
- Bontems F et al. C2orf62 and TTC17 are involved in actin organization and ciliogenesis in zebrafish and human. PLoS One 9:e86476 (2014) doi:10.1371/journal.pone.0086476
